Regulon: MsmR regulon
Organism: Bacillus licheniformis DSM 13
Source: RegPrecise 3
Regulator type: Transcription factor
Regulation mode: repressor
Size: 5 genes in 2 operons
Method: comparative genomics reconstruction; positions are relative to the first gene's start codon
Biological process: Alpha-galactosides utilization
Effector: Alpha-galactosides
Regulator family: LacI
Regulator locus tag: BLi01139
Regulog: MsmR - Bacillales

Regulated operons:
- msmR. Site: TATTGAAAACTTTTACCTTG at -77 (score 4.6). Genes: msmR (BLi01139): Transcriptional regulator of alpha-galactoside utilization, LacI family.
- msmE-msmF-msmG-melA. Site: AAATGAAAGCGCTTTTTATT at -53 (score 4.9). Genes: msmE (BLi01140): Multiple sugar ABC transporter, stachyose-binding protein; msmF (BLi01141): Multiple sugar ABC transporter, membrane-spanning permease protein MsmF; msmG (BLi01142): Multiple sugar ABC transporter, membrane-spanning permease protein MsmG; melA (BLi01143): Alpha-galactosidase (EC 3.2.1.22).
